MNXR101443: Malate dehydrogenase (oxaloacetate decarboxylating) (NADP+)

Reaction: (S)-malate (MNXM1107192) + NADP(+) (MNXM5) = CO2 (MNXM13) + pyruvate (MNXM23) + NADPH (MNXM738702)
Mass and charge balanced.
Compounds:
- (S)-malate (MNXM1107192; chebi:15589), C4H4O5, charge -2, SMILES O=C([O-])C[C@H](O)C(=O)[O-]
- NADP(+) (MNXM5; chebi:58349), C21H25N7O17P3, charge -3, SMILES NC(=O)C1=CC=C[N+]([C@@H]2O[C@H](COP(=O)([O-])OP(=O)([O-])OC[C@H]3O[C@@H](N4C=NC5=C4N=CN=C5N)[C@H](OP(=O)([O-])[O-])[C@@H]3O)[C@@H](O)[C@H]2O)=C1
- CO2 (MNXM13; chebi:16526), CO2, charge 0, SMILES O=C=O
- pyruvate (MNXM23; chebi:15361), C3H3O3, charge -1, SMILES CC(=O)C(=O)[O-]
- NADPH (MNXM738702; chebi:57783), C21H26N7O17P3, charge -4, SMILES NC(=O)C1=CN([C@@H]2O[C@H](COP(=O)([O-])OP(=O)([O-])OC[C@H]3O[C@@H](N4C=NC5=C4N=CN=C5N)[C@H](OP(=O)([O-])[O-])[C@@H]3O)[C@@H](O)[C@H]2O)C=CC1
EC numbers: 1.1.1.38 (malate dehydrogenase (oxaloacetate-decarboxylating)); 1.1.1.39 (malate dehydrogenase (decarboxylating)); 1.1.1.40 (malate dehydrogenase (oxaloacetate-decarboxylating) (NADP(+))); 1.1.1.42 (isocitrate dehydrogenase (NADP(+)))

The same reaction in each source database:
- BiGG MDHC_nadp_hr (Malate dehydrogenase (oxaloacetate decarboxylating) (NADP+)): CO2 CO2 + Nicotinamide adenine dinucleotide phosphate - reduced + Pyruvate = L-Malate + Nicotinamide adenine dinucleotide phosphate
- BiGG ME2 (Malic enzyme (NADP)): CO2 CO2 + Nicotinamide adenine dinucleotide phosphate - reduced + Pyruvate = L-Malate + Nicotinamide adenine dinucleotide phosphate
- BiGG ME2m (Malic enzyme NADP mitochondrial): CO2 CO2 + Nicotinamide adenine dinucleotide phosphate - reduced + Pyruvate = L-Malate + Nicotinamide adenine dinucleotide phosphate
- BiGG ME_x (Malate:NADP oxidoreductase (decarboxylating)): CO2 CO2 + Nicotinamide adenine dinucleotide phosphate - reduced + Pyruvate = L-Malate + Nicotinamide adenine dinucleotide phosphate
- KEGG R00216 ((S)-malate:NADP+ oxidoreductase(oxaloacetate-decarboxylating)): (S)-Malate + NADP+ <=> Pyruvate + CO2 + NADPH + H+
- MetaCyc MALIC-NADP-RXN: (S)-malate + NADP+ => pyruvate + CO2 + NADPH
- Rhea 18253: (S)-malate + NADP(+) = pyruvate + CO2 + NADPH
- SABIO-RK 142: NADP+ + L-Malate = Pyruvate + H+ + NADPH + CO2
- ModelSEED rxn00161 ((S)-Malate:NADP+ oxidoreductase(oxaloacetate-decarboxylating); 'malic' enzyme; (S)-malate:NADP+ oxidoreductase (oxaloacetate-decarboxylating); L-malate:NADP oxidoreductase; Malate dehydrogenase (oxaloacetate decarboxylating) (NADP+); Malic enzyme; NAD-dependent malic enzyme; NADP-linked decarboxylating malic enzyme; NADP-malic enzyme; NADP-specific malate dehydrogenase; NADP-specific malic enzyme; Pyruvic-malic carboxylase; R00216; malate dehydrogenase (NADP, decarboxylating); malate dehydrogenase (decarboxylating, NADP); malate dehydrogenase (oxaloacetate decarboxylating) (nadp+); malate dehydrogenase (oxaloacetate-decarboxylating) (NADP); malate dehydrogenase (oxaloacetate-decarboxylating) (NADP+); malic enzyme (NADP); pyruvic-malic carboxylase): NADP + L-Malate = NADPH + CO2 + Pyruvate
- ModelSEED rxn27982 (malate dehydrogenase (oxaloacetate-decarboxylating) (NADP+); 'malic' enzyme; (S)-Malate:NADP+ oxidoreductase(oxaloacetate-decarboxylating); (S)-malate:NADP+ oxidoreductase (oxaloacetate-decarboxylating); L-malate:NADP oxidoreductase; MALIC-NADP-RXN.d; Malate dehydrogenase (oxaloacetate decarboxylating) (NADP+); Malic enzyme; NAD-dependent malic enzyme; NADP-linked decarboxylating malic enzyme; NADP-malic enzyme; NADP-specific malate dehydrogenase; NADP-specific malic enzyme; Pyruvic-malic carboxylase; malate dehydrogenase (NADP, decarboxylating); malate dehydrogenase (decarboxylating, NADP); malate dehydrogenase (oxaloacetate decarboxylating) (nadp+); malate dehydrogenase (oxaloacetate-decarboxylating) (NADP); malic enzyme (NADP); pyruvic-malic carboxylase): NADP + L-Malate = NADPH + CO2 + Pyruvate
- ModelSEED rxn27983 (Malate dehydrogenase (oxaloacetate decarboxylating) (NADP+); 'malic' enzyme; (S)-Malate:NADP+ oxidoreductase(oxaloacetate-decarboxylating); (S)-malate:NADP+ oxidoreductase (oxaloacetate-decarboxylating); L-malate:NADP oxidoreductase; MALIC-NADP-RXN.m; Malic enzyme; NAD-dependent malic enzyme; NADP-linked decarboxylating malic enzyme; NADP-malic enzyme; NADP-specific malate dehydrogenase; NADP-specific malic enzyme; Pyruvic-malic carboxylase; malate dehydrogenase (NADP, decarboxylating); malate dehydrogenase (decarboxylating, NADP); malate dehydrogenase (oxaloacetate decarboxylating) (nadp+); malate dehydrogenase (oxaloacetate-decarboxylating) (NADP); malate dehydrogenase (oxaloacetate-decarboxylating) (NADP+); malic enzyme (NADP); pyruvic-malic carboxylase): NADP + L-Malate = NADPH + CO2 + Pyruvate
- VMH ME2: Nicotinamide adenine dinucleotide phosphate + L-malate => Pyruvate + Nicotinamide adenine dinucleotide phosphate - reduced + Carbon dioxide
- VMH ME2m: Nicotinamide adenine dinucleotide phosphate + L-malate => Nicotinamide adenine dinucleotide phosphate - reduced + Carbon dioxide + Pyruvate
